# CNTFR
Organism: Homo sapiens
Protein name: Ciliary neurotrophic factor receptor subunit alpha

Receptors in cell-cell communication lists:
1. LILRB4 (Leukocyte immunoglobulin-like receptor subfamily B member 4): listed by Cellinker (via LIANA)